Regulator: TTBK2
Type: protein
Organism: Homo sapiens
Identifier: Q6IQ55
Protein name: Tau-tubulin kinase 2

Targets:
TTBK2 down-regulates the activity of KIF2A by phosphorylation at Ser135. PMID 26323690
TTBK2 down-regulates the quantity of MPHOSPH9 by phosphorylation. PMID 30375385